MNXR161058: Phospholipid: diacylglycerol acyltransferase (22:6(4Z,7Z,10Z,13Z,16Z,19Z)/20:5(5Z,8Z,11Z,14Z,17Z)/20:4(5Z,8Z,11Z,14Z))

Reaction: 1,2-Diacyl-sn-glycerol(22:6(4Z,7Z,10Z,13Z,16Z,19Z)/20:5(5Z,8Z,11Z,14Z,17Z)) + Phosphatidylcholine(20:5(5Z,8Z,11Z,14Z,17Z)/20:4(5Z,8Z,11Z,14Z)) = 1-20:5(5Z,8Z,11Z,14Z,17Z)-2-lysophosphatidylcholine + Triacylglycerol (22:6(4Z,7Z,10Z,13Z,16Z,19Z)/20:5(5Z,8Z,11Z,14Z,17Z)/20:4(5Z,8Z,11Z,14Z))
Not balanced or not checked.

The same reaction in each source database:
- BiGG PLDAGAT_DHA_EPA_ARA_PC_7_c (Phospholipid: diacylglycerol acyltransferase (22:6(4Z,7Z,10Z,13Z,16Z,19Z)/20:5(5Z,8Z,11Z,14Z,17Z)/20:4(5Z,8Z,11Z,14Z))): 1-20:5(5Z,8Z,11Z,14Z,17Z)-2-lysophosphatidylcholine + Triacylglycerol (22:6(4Z,7Z,10Z,13Z,16Z,19Z)/20:5(5Z,8Z,11Z,14Z,17Z)/20:4(5Z,8Z,11Z,14Z)) = 1,2-Diacyl-sn-glycerol(22:6(4Z,7Z,10Z,13Z,16Z,19Z)/20:5(5Z,8Z,11Z,14Z,17Z)) + Phosphatidylcholine(20:5(5Z,8Z,11Z,14Z,17Z)/20:4(5Z,8Z,11Z,14Z))
